Glycine and Serine Metabolism in Escherichia coli IAI39
Subsystem of iECIAI39_1322, a genome-scale metabolic model of Escherichia coli IAI39. It holds 14 reactions and 14 genes.

reaction | equation | compartment | EC | gene rule | PMID
D-serine dehydrogenase | Nicotinamide adenine dinucleotide phosphate + D-Serine <=> 2-Aminomalonate semialdehyde + H+ + Nicotinamide adenine dinucleotide phosphate - reduced | cytosol | - | ydfG [ECIAI39_1842] | -
L-serine dehydrogenase | Nicotinamide adenine dinucleotide phosphate + L-Serine <=> 2-Aminomalonate semialdehyde + H+ + Nicotinamide adenine dinucleotide phosphate - reduced | cytosol | 1.1.1.276 | ydfG [ECIAI39_1842] | -
Glycerate kinase | ATP + (R)-Glycerate => D-Glycerate 2-phosphate + ADP + H+ | cytosol | 2.7.1.31, 2.7.1.165 | garK [ECIAI39_3623] | -
N-methyltryptophan oxidase | N-Methyltryptophan + H2O + O2 => Formaldehyde + Hydrogen peroxide + L-Tryptophan | cytosol | 1.5.3.2 | solA [ECIAI39_2104] | -
Phosphoglycerate dehydrogenase | 3-Phospho-D-glycerate + Nicotinamide adenine dinucleotide => 3-Phosphohydroxypyruvate + H+ + Nicotinamide adenine dinucleotide - reduced | cytosol | 1.1.1.95 | serA [ECIAI39_3328] | -
Phosphoserine transaminase | 3-Phosphohydroxypyruvate + L-Glutamate => 2-Oxoglutarate + O-Phospho-L-serine | cytosol | 2.6.1.52 | serC [ECIAI39_2241] | -
Phosphoserine phosphatase (L-serine) | H2O + O-Phospho-L-serine => Phosphate + L-Serine | cytosol | 3.1.3.3 | serB [ECIAI39_4920] | -
Glycine hydroxymethyltransferase, reversible | L-Serine + 5,6,7,8-Tetrahydrofolate <=> Glycine + H2O + 5,10-Methylenetetrahydrofolate | cytosol | 2.1.2.1 | glyA [ECIAI39_2754] | -
Glycine C-acetyltransferase | Acetyl-CoA + Glycine <=> L-2-Amino-3-oxobutanoate + Coenzyme A | cytosol | 2.3.1.29, 2.3.1.37 | kbl [ECIAI39_4138] | -
L-serine deaminase | L-Serine => Ammonium + Pyruvate | cytosol | 4.3.1.15, 4.3.1.19, 4.3.1.17 | tdcG [ECIAI39_3613] or sdaA [ECIAI39_1238] or sdaA [ECIAI39_1238] or tnaA [ECIAI39_4312] | -
Phospho-L-serine phosphatase (periplasmic) | H2O + O-Phospho-L-serine => Phosphate + L-Serine | periplasm | 3.1.3.3 | aphA [ECIAI39_4476] | -
Sarcosine oxidase | H2O + O2 + Sarcosine => Formaldehyde + Glycine + Hydrogen peroxide | cytosol | 1.5.3.1 | solA [ECIAI39_2104] | -
D-serine deaminase | D-Serine => Ammonium + Pyruvate | cytosol | 4.3.1.18 | dsdA [ECIAI39_2509] | -
L-threonine dehydrogenase | Nicotinamide adenine dinucleotide + L-Threonine => L-2-Amino-3-oxobutanoate + H+ + Nicotinamide adenine dinucleotide - reduced | cytosol | 1.1.1.103 | tdh [ECIAI39_4137] | -

Genes: ydfG, glyA, kbl, garK, solA, serA, serC, serB, aphA, dsdA, tdcG, sdaA, tnaA, tdh